Acetyl-CoA (cpd00022) in ModelSEED biochemistry (part 3 of 3)

formula C23H34N7O17P3S, charge -4, mass 806.0; SMILES CC(=O)SCCNC(=O)CCNC(=O)[C@H](O)C(C)(C)COP(=O)([O-])OP(=O)([O-])OC[C@H]1O[C@@H](n2cnc3c(N)ncnc32)[C@H](O)[C@@H]1OP(=O)([O-])[O-]; InChIKey ZSLZBFCDCINBPY-ZSJPKINUSA-J

Synonyms: 3'-phosphonatoadenosine 5'-(3-{(3R)-4-[(3-{[2-(acetylsulfanyl)ethyl]amino}-3-oxopropyl)amino]-3-hydroxy-2,2-dimethyl-4-oxobutyl} diphosphate); AcCoA(4-); Acetyl coenzyme A; ac-S-CoA; ac-CoA; acetyl coenzyme-A; acetyl-S-CoA; acetyl-CoA tetraanion

KEGG C00024; MetaCyc ACETYL-COA; ChEBI 57288; BiGG accoa

- Acetyl-CoA + Salutaridinol <=> CoA (rxn46022, EC 2.3.1.150)
- Acetyl-CoA + (4'R, 9S,9aS)-1-hydroxy-4'-(2-[(1S)-1-hydroxyethyl]-4-oxo-3,4-dihydroquinazolin-3-yl)-2,2-dimethyl-1,2,3,9a-tetrahydrospiro9imidazolidino(1,2-a] indole-9,2'-oxolane]-3,5'-dione => CoA + tryptoquialanine (rxn46058)
- Acetyl-CoA + 5-aminosalicylate <=> CoA + 5-acetamido-2-hydroxybenzoate (rxn46060)
- Acetyl-CoA + L-methionyl-L-isoleucyl-Protein <=> CoA + H+ (rxn46085)
- Acetyl-CoA + 2 H+ + MTAC <=> CoA + CO + Methylated-corrinoid-Fe-S-Proteins (rxn46111, EC 2.3.1.169)
- Acetyl-CoA + Alcohols <=> CoA + Acetic ester (rxn46185)
- Acetyl-CoA + N-terminal-L-Serine-Histone-H2A <=> CoA + H+ + N-terminal-N-Ac-L-Serine-Histone-2A (rxn46198)
- Acetyl-CoA + Azetidyl-2-carboxylic acid <=> CoA + H+ + (2S)-1-acetylazetidine-2-carboxylate (rxn46229)
- H2O + Acetyl-CoA + Phenylpyruvate => CoA + H+ + 2-benzyl-2-hydroxybutanedioate (rxn46313)
- Acetyl-CoA + 5 H+ + 6 Malonyl-CoA + ACP <=> 7 CoA + 6 CO2 + CPD-18240 (rxn46356)
- Acetyl-CoA + Glycerone-phosphate <=> CoA + 3-hydroxy-2,4-pentadione-5-phosphate (rxn46396, EC 2.3.1.245)
- H2O + Acetyl-CoA + p-hydroxyphenylpyruvate => CoA + H+ + 2-(4-hydroxybenzyl)-malate (rxn46485)
- 2 NADPH + Acetyl-CoA + 6 H+ + 5 Malonyl-CoA => 3 H2O + 2 NADP + 6 CoA + 5 CO2 + 2-hydroxy-5-methyl-1-naphthoate (rxn46516, EC 2.3.1.237)
- 2 NADPH + Acetyl-CoA + 4 H+ + Malonyl-CoA <=> 2 NADP + CoA + CO2 + Long-Chain-Acyl-CoAs (rxn46599)
- 2 S-Adenosyl-L-methionine + Acetyl-CoA + 4 H+ + 3 Malonyl-CoA + ACP + 4 NADH-P-OR-NOP <=> 2 H2O + 4 CoA + 3 CO2 + 2 S-Adenosyl-homocysteine + 4 NAD-P-OR-NOP + CPD-17151 (rxn46653)
- Acetyl-CoA + carboxybiotin-L-lysine-in-BCCP-dimers <=> Malonyl-CoA + biotin-L-lysine-in-BCCP-dimers (rxn46671, EC 2.1.3.15)
- Acetyl-CoA + L-methionyl-L-tyrosinyl-Protein <=> CoA + H+ (rxn46703)
- Acetyl-CoA + 5 H+ + 6 Malonyl-CoA + ACP <=> 7 CoA + 6 CO2 + CPD-18195 (rxn46838)
- Acetyl-CoA + L-methionyl-L-threonyl-Protein <=> CoA + H+ (rxn46885)
- Acetyl-CoA + L-methionyl-L-glutaminyl-Protein <=> CoA + H+ (rxn46988)
- Acetyl-CoA + UDP-2-amino-4-acetamido-2,4,6-trideoxy-beta-L-idopyranose <=> CoA + H+ + UDP-2,4-diacetamido-2,4,6-trideoxy-beta-L-idopyranose (rxn46997)
- Acetyl-CoA + (9Z)-tetradecenoyl-CoA <=> CoA + (11Z)-3-oxo-hexadecenoyl-CoA (rxn47141)
- Acetyl-CoA + 9 H+ + 9 Malonyl-CoA + Polyketide-ACP-Proteins <=> 10 CoA + 9 CO2 + 3,5,7,9,11,13,15,17,19-nonaoxoicosanoyl-[PKS-acp] (rxn47323)
- Acetyl-CoA + L-methionyl-L-alanyl-Protein <=> CoA + H+ (rxn47329)
- Acetyl-CoA + (7Z)-tetradec-7-enoyl-CoA <=> CoA + 3-oxo-(9Z)-hexadecenoyl-CoA (rxn47333)
- Acetyl-CoA + Blasticidin S <=> CoA + H+ + N-acetylblasticidin S (rxn47463)
- 5 NADPH + 4 S-Adenosyl-L-methionine + Acetyl-CoA + 6 H+ + 6 Malonyl-CoA + ACP <=> 5 H2O + 5 NADP + 7 CoA + 6 CO2 + 4 S-Adenosyl-homocysteine + CPD-18059 (rxn47526)
- 13 NADPH + Acetyl-CoA + 21 H+ + 9 Malonyl-CoA <=> 8 H2O + 13 NADP + 10 CoA + 9 CO2 + Eicosapentaenoic acid (rxn47527)
- Acetyl-CoA + S5-N-terminal-L-alanine <=> CoA + H+ (rxn47615, EC 2.3.1.267)
- Acetyl-CoA + (2R,3S)-trans-coutarate <=> CoA + 2-O-acetyl-3-O-trans-(p-coumaroyl)-meso-tartarate (rxn47710)
- Acetyl-CoA + dTDP-3-dimethylamino-3,6-dideoxy-alpha-D-galactopyranose <=> CoA + dTDP-4-acetyl-3-dimethylamino-3,6-dideoxy-alpha-D-galactopyranose (rxn47759)
- Acetyl-CoA + L-methionyl-L-leucyl-Protein <=> CoA + H+ (rxn47849)
- Acetyl-CoA + H+ + Malonyl-CoA + ACP <=> 2 CoA + CO2 (rxn47954)
- Acetyl-CoA + 3-[(3aS,4S,5R,7aS)-5-hydroxy-7a-methyl-1-oxo-octahydro-1H-indene-4-carboxyl-CoA <=> CoA + 3-[(3aS,4S,5R,7aS)-5-hydroxy-7a-methyl-1-oxo-octahydro-1H-inden-4-yl]-3-oxopropanoyl-CoA (rxn48156)
- Acetyl-CoA + H+ + Acceptor + chloroethylmalonyl-CoA + L-3-cyclohex-2'-enylalanine <=> 2 CoA + CO2 + Salinosporamide_A + Donor-H2 (rxn48236)
- Acetyl-CoA + N-terminal-glycine <=> CoA + H+ + N-terminal-N-Ac-glycine (rxn48372)
- Acetyl-CoA + deacetylvindorosine <=> CoA + vindorosine (rxn48393)
- Acetyl-CoA + D-Galactosamine 1-phosphate <=> CoA + H+ + N-Acetyl-D-galactosamine 1-phosphate (rxn48429, EC 2.3.1.de)
- Acetyl-CoA + 3,15-diacetoxyscirpenol <=> CoA + 3,4,15-triacetoxyscirpenol (rxn48471)
- Acetyl-CoA + aszonalenin <=> CoA + LL-S490beta (rxn48509)
- H2O + Acetyl-CoA + 3-Phosphonopyruvate => CoA + H+ + (R)-2-(phosphomethyl)malate (rxn48545, EC 2.3.3.19)
- Acetyl-CoA + Maltose <=> CoA + 1-O-acetylmaltose (rxn48620)
- Acetyl-CoA + an alkane-alpha,omega-diamine <=> CoA + H+ + an N-acetylalkane-alpha,omega-diamine (rxn48664)
- Acetyl-CoA + [(2->8)-N-acetyl-alpha-D-neuraminosyl](n) <=> CoA + [(2->8)-O(7),N-diacetyl-alpha-D-neuraminosyl](n) (rxn48693)
- Acetyl-CoA + [(2->8)-N-acetyl-alpha-D-neuraminosyl](n) <=> CoA + [(2->8)-N,O(9)-diacetyl-alpha-D-neuraminosyl](n) (rxn48694)
- Acetyl-CoA + 5 H+ + 6 Malonyl-CoA => H2O + 7 CoA + 6 CO2 + 3,6,7,9-tetrahydroxy-3-methyl-2,3-dihydro-1H-naphtho[2,1-b]pyran-1-one (rxn48729)
- Acetyl-CoA + H+ + Malonyl-acyl-carrierprotein- <=> CoA + CO2 + 3-oxobutanoyl-[ACP] (rxn48731)
- Acetyl-CoA + Phosphinothricin <=> CoA + H+ + N-acetylphosphinothricin (rxn48766)
- Acetyl-CoA + 2-Deoxystreptamine antibiotic <=> CoA + H+ + an N(3')-acetyl-2-deoxystreptamine antibiotic (rxn48771)
- Acetyl-CoA + gentamicin C <=> CoA + H+ + N(3)-acetylgentamycin C (rxn48907)
- 2 NADPH + Acetyl-CoA + 2 H+ + Malonyl-CoA <=> 2 NADP + 2 CoA + CO2 + Carboxylic acid (rxn48945)
- Acetyl-CoA + alpha-D-glucosaminyl-[heparan sulfate](n) <=> CoA + H+ + N-acetyl-alpha-D-glucosaminyl-[heparan sulfate](n) (rxn48955)
- Acetyl-CoA + L-lysyl-[alpha-tubulin] <=> CoA + H+ + N(6)-acetyl-L-lysyl-[alpha-tubulin] (rxn48974)
- Acetyl-CoA + a beta-D-galactoside <=> CoA + a 6-acetyl-beta-D-galactoside (rxn49008)
- Acetyl-CoA + Aralkylamine <=> CoA + H+ + N-Acetylaralkylamine (rxn49080)
- Acetyl-CoA + (R)-N(6)-dihydrolipoyl-L-lysyl-[protein] <=> CoA + (R)-N(6)-(S(8)-acetyldihydrolipoyl)-L-lysyl-[protein] (rxn49113)
- Acetyl-CoA + Neu5Ac <=> CoA + N-acetyl-4-O-acetylneuraminate (rxn49200)
- Acetyl-CoA + 1-O-alkyl-sn-glycero-3-phosphate <=> CoA + 1-O-alkyl-2-acetyl-sn-glycerol 3-phosphate (rxn49211)
- Acetyl-CoA + S-Alkyl-L-cysteine <=> CoA + H+ + an N-acetyl-L-cysteine-S-conjugate (rxn49264)
- Acetyl-CoA + Arylhydroxamate <=> CoA + an N-acetoxyarylamine (rxn49338)
- Acetyl-CoA + D-Amino acid <=> CoA + H+ + an N-acetyl-D-amino acid (rxn49365)
- Acetyl-CoA + Neu5Ac <=> CoA + N-acetyl-7-O-acetylneuraminate (rxn49372)
- Acetyl-CoA + an N-terminal L-alpha-aminoacyl-[protein] <=> CoA + H+ + N-terminal N(alpha)-acetyl-L-alpha-aminoacyl-[protein] (rxn49383)
- Acetyl-CoA + an acyl-CoA <=> CoA + 3-Oxoacyl-CoA (rxn49421)
- Acetyl-CoA + L-lysyl-[histone] <=> CoA + H+ + N(6)-acetyl-L-lysyl-[histone] (rxn49446)
- 2 NADPH + Acetyl-CoA + 2 H+ + Malonyl-CoA <=> H2O + 2 NADP + CoA + CO2 + C26-CoA (rxn49514)
- Acetyl-CoA + Vellosimine <=> CoA + Vinorine (rxn49589)
- Acetyl-CoA + Neu5Ac <=> CoA + N-acetyl-9-O-acetylneuraminate (rxn49736)
- Acetyl-CoA + beta-D-Glucose <=> CoA + 6-Acetyl-D-glucose (rxn49963)
- Acetyl-CoA + Dihydrolipoamide <=> CoA + (R)-S(6)-acetyldihydrolipoamide (rxn50144)
- Acetyl-CoA + 5,7,22,24(28)-Ergostatetraenol <=> CoA + ergosta-5,7,22,24(28)-tetraen-3beta-yl acetate (rxn50202)
- Acetyl-CoA + 2,3-didehydroadipoyl-CoA <=> CoA + 3-oxo-5,6-didehydrosuberyl-CoA (rxn50317)
- Acetyl-CoA + 1-O-octadecyl-sn-glycero-3-phosphocholine <=> CoA + 1-O-octadecyl-2-acetyl-sn-glycero-3-phosphocholine (rxn50705)
- Acetyl-CoA + 1-Palmitoylglycerophosphocholine <=> CoA + 1-hexadecanoyl-2-acetyl-sn-glycero-3-phosphocholine (rxn50706)
- Acetyl-CoA + 1-18:0-lysoPC <=> CoA + 1-octadecanoyl-2-acetyl-sn-glycero-3-phosphocholine (rxn50707)
- Acetyl-CoA + 1-Alkenylglycerophosphocholine <=> CoA + 1-O-(1Z)-alkenyl-2-acetyl-sn-glycero-3-phosphocholine (rxn50708)
- Acetyl-CoA + 1-O-hexadecyl-sn-glycero-3-phosphocholine <=> CoA + 1-O-hexadecyl-2-acetyl-sn-glycero-3-phosphocholine (rxn50710)
- Acetyl-CoA + N-terminal L-alanyl-[ribosomal protein uS5] <=> CoA + H+ + N-terminal N(alpha)-acetyl-L-alanyl-[ribosomal protein uS5] (rxn51786)
- Acetyl-CoA + N-terminal L-alanyl-[ribosomal protein bS18] <=> CoA + H+ + N-terminal N(alpha)-acetyl-L-alanyl-[ribosomal protein bS18] (rxn51787)
- Acetyl-CoA + N-terminal L-seryl-[ribosomal protein bL12] <=> CoA + H+ + N-terminal N(alpha)-acetyl-L-seryl-[ribosomal protein bL12] (rxn51788)
- H2O + ATP + Acetyl-CoA + cytidine(34) in elongator tRNA(Met) <=> ADP + Phosphate + CoA + H+ + N(4)-acetylcytidine(34) in elongator tRNA(Met) (rxn51794)
- Acetyl-CoA + H+ + Co(I)-[corrinoid Fe-S protein] <=> CoA + CO + methyl-Co(III)-[corrinoid Fe-S protein] (rxn52041)
- Acetyl-CoA + 3-Dehydrocarnitine <=> Acetate + 3-dehydrocarnityl-CoA (rxn52144)
- Acetyl-CoA + L-lysyl-[protein] <=> CoA + H+ + N(6)-acetyl-L-lysyl-[protein] (rxn52190)
- Acetyl-CoA + apo-ACP <=> Adenosine 3-5-bisphosphate + Acetyl-ACP (rxn52310)
- Acetyl-CoA + 3-Dehydrocarnitine <=> Acetoacetate + N,N,N-trimethylglycyl-CoA (rxn52392)
- Acetyl-CoA + L-methionine sulfone <=> CoA + H+ + N-acetyl-L-methionine sulfone (rxn52485)
- Acetyl-CoA + L-Methionine sulfoximine <=> CoA + H+ + N-acetyl-L-methionine sulfoximine (rxn52486)
- Acetyl-CoA + N-terminal L-methionyl-L-aspartyl-[protein] <=> CoA + H+ + N-terminal N(alpha)-acetyl-L-methionyl-L-aspartyl-[protein] (rxn52967)
- Acetyl-CoA + N-terminal L-methionyl-L-asparaginyl-[protein] <=> CoA + H+ + N-terminal N(alpha)-acetyl-L-methionyl-L-asparaginyl-[protein] (rxn52968)
- Acetyl-CoA + N-terminal L-methionyl-L-glutamyl-[protein] <=> CoA + H+ + N-terminal N(alpha)-acetyl-L-methionyl-L-glutamyl-[protein] (rxn52969)
- Acetyl-CoA + N-terminal L-methionyl-L-glutaminyl-[protein] <=> CoA + H+ + N-terminal N(alpha)-acetyl-L-methionyl-L-glutaminyl-[protein] (rxn52970)
- Acetyl-CoA + N-terminal glycyl-[protein] <=> CoA + H+ + N-terminal N(alpha)-acetylglycyl-[protein] (rxn52971)
- Acetyl-CoA + N-terminal L-alanyl-[protein] <=> CoA + H+ + N-terminal N(alpha)-acetyl-L-alanyl-[protein] (rxn52972)
- Acetyl-CoA + N-terminal L-seryl-[protein] <=> CoA + H+ + N-terminal N(alpha)-acetyl-L-seryl-[protein] (rxn52973)
- Acetyl-CoA + N-terminal L-valyl-[protein] <=> CoA + H+ + N-terminal N(alpha)-acetyl-L-valyl-[protein] (rxn52974)
- Acetyl-CoA + N-terminal L-cysteinyl-[protein] <=> CoA + H+ + N-terminal N(alpha)-acetyl-L-cysteinyl-[protein] (rxn52975)
- Acetyl-CoA + N-terminal L-threonyl-[protein] <=> CoA + H+ + N-terminal N(alpha)-acetyl-L-threonyl-[protein] (rxn52976)
- Acetyl-CoA + N-terminal L-methionyl-L-leucyl-[protein] <=> CoA + H+ + N-terminal N(alpha)-acetyl-L-methionyl-L-leucyl-[protein] (rxn52977)
- Acetyl-CoA + N-terminal L-methionyl-L-isoleucyl-[protein] <=> CoA + H+ + N-terminal N(alpha)-acetyl-L-methionyl-L-isoleucyl-[protein] (rxn52978)
- Acetyl-CoA + N-terminal L-methionyl-L-phenylalanyl-[protein] <=> CoA + H+ + N-terminal N(alpha)-acetyl-L-methionyl-L-phenylalanyl-[protein] (rxn52979)
- Acetyl-CoA + N-terminal L-methionyl-L-tyrosyl-[protein] <=> CoA + H+ + N-terminal N(alpha)-acetyl-L-methionyl-L-tyrosyl-[protein] (rxn52980)
- Acetyl-CoA + N-terminal L-methionyl-L-tryptophyl-[protein] <=> CoA + H+ + N-terminal N(alpha)-acetyl-L-methionyl-L-tryptophyl-[protein] (rxn52983)
- Acetyl-CoA + N-terminal L-methionyl-L-alanyl-[protein] <=> CoA + H+ + N-terminal N(alpha)-acetyl-L-methionyl-L-alanyl-[protein] (rxn52984)
- Acetyl-CoA + N-terminal L-methionyl-L-seryl-[protein] <=> CoA + H+ + N-terminal N(alpha)-acetyl-L-methionyl-L-seryl-[protein] (rxn52985)
- Acetyl-CoA + N-terminal L-methionyl-L-valyl-[protein] <=> CoA + H+ + N-terminal N(alpha)-acetyl-L-methionyl-L-valyl-[protein] (rxn52986)
- Acetyl-CoA + N-terminal L-methionyl-L-threonyl-[protein] <=> CoA + H+ + N-terminal N(alpha)-acetyl-L-methionyl-L-threonyl-[protein] (rxn52987)
- Acetyl-CoA + N-terminal L-methionyl-L-lysyl-[protein] <=> CoA + H+ + N-terminal N(alpha)-acetyl-L-methionyl-L-lysyl-[protein] (rxn52988)
- Acetyl-CoA + N-terminal L-seryl-[histone H4] <=> CoA + H+ + N-terminal N(alpha)-acetyl-L-seryl-[histone H4] (rxn52992)
- Acetyl-CoA + N-terminal L-seryl-[histone H2A] <=> CoA + H+ + N-terminal N(alpha)-acetyl-L-seryl-[histone H2A] (rxn52993)
- Acetyl-CoA + N-terminal L-methionyl-[transmembrane protein] <=> CoA + H+ + N-terminal N(alpha)-acetyl-L-methionyl-[transmembrane protein] (rxn52994)
- H2O + Acetyl-CoA + an omega-(methylsulfanyl)-2-oxoalkanoate <=> CoA + H+ + a 2-(omega-methylsulfanyl)alkylmalate (rxn52997)
- 5 S-Adenosyl-L-methionine + Acetyl-CoA + 22 H+ + 7 Malonyl-CoA + 10 Donor-H2 <=> 6 H2O + 8 CoA + 7 CO2 + 5 S-Adenosyl-homocysteine + 10 Sulfur-Acceptors + dehydroprobetaenone I (rxn53130)
- Acetyl-CoA + Dopamine <=> CoA + H+ + N-acetyl-dopamine (rxn53140)
- H2O + ATP + Acetyl-CoA + a cytidine in 18S rRNA <=> ADP + Phosphate + CoA + H+ + an N(4)-acetylcytidine in 18S rRNA (rxn53148)
- H2O + Acetyl-CoA + 3-Phosphonopyruvate => CoA + H+ + (R)-2-(phosphonomethyl)malate (rxn53268)
- Acetyl-CoA + L-Phenylglycine <=> CoA + H+ + N-acetyl-L-alpha-phenylglycine (rxn53349)
- H2O + ATP + Acetyl-CoA + a cytidine in tRNA <=> ADP + Phosphate + CoA + H+ + an N(4)-acetylcytidine in tRNA (rxn53587)
- Acetyl-CoA + N(6)-carboxybiotinyl-L-lysyl-[protein] <=> Malonyl-CoA + N(6)-biotinyl-L-lysyl-[protein] (rxn53754)
- Acetyl-CoA + [(2->6)-alpha-D-glucosyl-(1->4)-N-acetyl-alpha-D-neuraminosyl](n) <=> CoA + [(2->6)-alpha-D-glucosyl-(1->4)-N,7-O-diacetyl-alpha-D-neuraminosyl](n) (rxn53980)
- Acetyl-CoA + [(2->6)-alpha-D-glucosyl-(1->4)-N-acetyl-alpha-D-neuraminosyl](n) <=> CoA + [(2->6)-alpha-D-glucosyl-(1->4)-N,O(9)-diacetyl-alpha-D-neuraminosyl](n) (rxn53981)
- Acetyl-CoA + Streptothricin F <=> CoA + H+ + N(beta)-acetylstreptothricin F (rxn54197)
- Acetyl-CoA + streptothricin D <=> CoA + H+ + N(beta)-acetylstreptothricin D (rxn54198)
- Acetyl-CoA + N-terminal L-(Asp/Glu)3-[protein] <=> CoA + H+ + N-terminal N-acetyl-L-(Asp/Glu)3-[protein] (rxn54272)
- Acetyl-CoA + N-terminal L-glutamyl-L-glutamyl-L-glutamyl-[protein] <=> CoA + H+ + N-terminal N-acetyl-L-glutamyl-L-glutamyl-L-glutamyl-[protein] (rxn54273)
- Acetyl-CoA + N-terminal L-aspartyl-L-aspartyl-L-aspartyl-[protein] <=> CoA + H+ + N-terminal N-acetyl-L-aspartyl-L-aspartyl-L-aspartyl-[protein] (rxn54274)
- H2O + ATP + Acetyl-CoA + a cytidine in mRNA <=> ADP + Phosphate + CoA + H+ + an N(4)-acetylcytidine in mRNA (rxn54478)
- Acetyl-CoA + H+ + Stemmadenine <=> CoA + O-acetyl-15alpha-stemmadenine (rxn54498)
- Acetyl-CoA + L-seryl-[protein] <=> CoA + O-acetyl-L-seryl-[protein] (rxn54658)
- H2O + S-Adenosyl-L-methionine + Acetyl-CoA + uridine(34) in tRNA <=> CoA + L-Methionine + 2 H+ + 5'-Deoxyadenosine + carboxymethyluridine(34) in tRNA (rxn54973)
- Acetyl-CoA + horhammericine <=> CoA + 19-O-acetylhorhammericine (rxn54982)
- Acetyl-CoA + (-)-(R)-19-hydroxytabersonine <=> CoA + (-)-(R)-19-O-acetyltabersonine (rxn54983)
- Acetyl-CoA + (-)-minovincinine <=> CoA + (-)-echitovenine (rxn54984)
- Acetyl-CoA + (+)-minovincinine <=> CoA + (+)-echitovenine (rxn54985)
- Acetyl-CoA + myricetin 3-O-[beta-D-glucosyl-(1->2)-alpha-L-rhamnoside] <=> CoA + myricetin 3-O-[(6-O-acetyl-beta-D-glucosyl)-(1->2)-alpha-L-rhamnoside] (rxn55005)
- Acetyl-CoA + S-(2-succino)-L-cysteine <=> CoA + H+ + N-acetyl-S-(2-succino)-L-cysteine (rxn55055)
- Acetyl-CoA + 6 H+ + 6 Malonyl-CoA => H2O + 7 CoA + 6 CO2 + 2,5,6,8-tetrahydroxy-2-methyl-2H,3H,4H-naphtho[2,3-b]pyran-4-one (rxn55301)
- Acetyl-CoA + 7 H+ + 7 Malonyl-CoA => 2 H2O + 8 CoA + 7 CO2 + 7,9,10-trihydroxy-3-(2-oxopropyl)-1H-benzo[g]isochromen-1-one (rxn55348)
- Acetyl-CoA + 6 H+ + 6 Malonyl-CoA => 2 H2O + 7 CoA + 6 CO2 + nor-toralactone (rxn55356)
- S-Adenosyl-L-methionine + Acetyl-CoA + H+ + 3 Malonyl-CoA => 4 CoA + 3 CO2 + S-Adenosyl-homocysteine + 5-methylorsellinate (rxn55387)
- Acetyl-CoA + 3 H+ + 3 Malonyl-CoA => 4 CoA + 3 CO2 + tetraacetate lactone (rxn55389)
- Acetyl-CoA + 3 H+ + 3 Malonyl-CoA => 4 CoA + 4 CO2 + Orcinol (rxn55390)
- Acetyl-CoA + 3 H+ + 3 Malonyl-CoA => 4 CoA + 3 CO2 + 2',4',6'-trihydroxyacetophenone (rxn55391)
- 3 S-Adenosyl-L-methionine + Acetyl-CoA + 2 H+ + 3 Malonyl-CoA + Donor-H2 <=> H2O + 4 CoA + 3 CO2 + 3 S-Adenosyl-homocysteine + Sulfur-Acceptors + fumigermin (rxn55583)
- Acetyl-CoA + 8 H+ + 8 Malonyl-CoA + ACP <=> 2 H2O + 9 CoA + 8 CO2 + 3,6,8,9-tetrahydroxy-1-oxo-3-(2-oxopropyl)-1,2,3,4-tetrahydroanthracene-2-carboxyl-[ACP] (rxn55596)
- Acetyl-CoA + 9 H+ + 9 Malonyl-CoA + ACP <=> 2 H2O + 10 CoA + 9 CO2 + 3-(2,4-dioxopentyl)-3,6,8,9-tetrahydroxy-1-oxo-1,2,3,4-tetrahydroanthracene-2-carboxyl-[ACP] (rxn55600)
- Acetyl-CoA + 6 H+ + 6 Malonyl-CoA + ACP <=> 7 CoA + 6 CO2 + 3,5,7,9,11,13-hexaoxotetradecanoyl-[ACP] (rxn55696)
- Acetyl-CoA + 5 H+ + 5 Malonyl-CoA + ACP <=> 6 CoA + 5 CO2 + 3,5,7,9,11-pentaoxododecanoyl-[ACP] (rxn55697)
- S-Adenosyl-L-methionine + Acetyl-CoA + H+ + 3 Malonyl-CoA => 4 CoA + 3 CO2 + S-Adenosyl-homocysteine + 3-methylorsellinate (rxn55700)
- S-Adenosyl-L-methionine + Acetyl-CoA + 5 H+ + 4 Malonyl-CoA + Donor-H2 <=> H2O + 5 CoA + 4 CO2 + S-Adenosyl-homocysteine + Sulfur-Acceptors + 2,4-dihydroxy-3-methyl-6-(2-oxopropyl)benzaldehyde (rxn55702)
- Acetyl-CoA + 5 H+ + 3 Malonyl-CoA + Donor-H2 <=> H2O + 4 CoA + 3 CO2 + Sulfur-Acceptors + orsellinaldehyde (rxn55705)
- ATP + 2 S-Adenosyl-L-methionine + Acetyl-CoA + 4 H+ + L-Tyrosine + 7 Malonyl-CoA + ACP + 8 Donor-H2 <=> 6 H2O + 8 CoA + 7 CO2 + PPi + AMP + 2 S-Adenosyl-homocysteine + 8 Sulfur-Acceptors + N-[(4E,6E,10S,12Z,14E)-6,10-dimethyl-3-oxohexadeca-4,6,12,14-tetraenoyl]-L-tyrosyl-[ACP] (rxn55711)
- Acetyl-CoA + Sinapyl alcohol <=> CoA + (E)-sinapoyl actetate (rxn55726)
- Acetyl-CoA + 1-Octanol <=> CoA + octyl acetate (rxn55727)
- Acetyl-CoA + 2-aminoethylcysteine <=> CoA + H+ + S-(2-acetamidoethyl)-L-cysteine (rxn55746)
- Acetyl-CoA + O-(2-aminoethyl)-L-serine <=> CoA + H+ + O-(2-acetamidoethyl)-L-serine (rxn55747)
- Acetyl-CoA + S-(2-aminoethyl)-homocysteine <=> CoA + H+ + S-(2-acetamidoethyl)-homocysteine (rxn55748)
- Acetyl-CoA + 3-Hydroxybenzyl alcohol <=> CoA + 3-hydroxy-benzyl acetate (rxn55750)
- H2O + Acetyl-CoA => Adenosine 3-5-bisphosphate + 2 H+ + S-Acetylphosphopantetheine (rxn55764)
- Acetyl-CoA + chrodrimanin A <=> CoA + chrodrimanin B (rxn55839)
- Acetyl-CoA + L-threonyl-[protein] <=> CoA + O-acetyl-L-threonyl-[protein] (rxn55843)
- Acetyl-CoA + 2-methyl-n-butanol <=> CoA + 2-methyl-1-butanol acetate (rxn55867)
- Acetyl-CoA + hexanol <=> CoA + 1-hexyl acetate (rxn55868)
- O2 + NH3 + Acetyl-CoA + Donor-H2 + a 2'-deoxyadenosine in DNA <=> 2 H2O + CoA + H+ + Sulfur-Acceptors + a N(6)-methylcarbamoyl-2'-deoxyadenosine in DNA (rxn55984)
- Acetyl-CoA + Tyramine <=> CoA + H+ + N-acetyltyramine (rxn56029)
- Acetyl-CoA + Octopamine <=> CoA + H+ + N-acetyloctopamine (rxn56030)
- Acetyl-CoA + 5-MeOT <=> CoA + H+ + Melatonin (rxn56031)
- Acetyl-CoA + Phenethylamine <=> CoA + H+ + N-Acetylphenylethylamine (rxn56032)
- Acetyl-CoA + noradrenaline <=> CoA + H+ + N-acetylnoradrenaline (rxn56033)
- Acetyl-CoA + Tryptamine <=> CoA + H+ + N-acetyltryptamine (rxn56044)
- 11 NADPH + Acetyl-CoA + 17 H+ + 7 Malonyl-CoA + 5-Aminopentanoate => 6 H2O + 11 NADP + 8 CoA + 7 CO2 + wortmanamide A (rxn56172)
- 13 NADPH + Acetyl-CoA + 20 H+ + 8 Malonyl-CoA + 5-Aminopentanoate => 7 H2O + 13 NADP + 9 CoA + 8 CO2 + wortmanamide B (rxn56173)
- Acetyl-CoA + L-Tryptophan + Malonyl-CoA <=> H2O + 2 CoA + CO2 + alpha-acetyl-gamma-(beta-indolyl)methyltetramate (rxn56194)
- 13 NADPH + S-Adenosyl-L-methionine + Acetyl-CoA + 20 H+ + 9 Malonyl-CoA => 7 H2O + 13 NADP + 10 CoA + 9 CO2 + S-Adenosyl-homocysteine + soppiline A (rxn56196)
- 12 NADPH + S-Adenosyl-L-methionine + Acetyl-CoA + 22 H+ + 11 Malonyl-CoA => 8 H2O + 12 NADP + 12 CoA + 12 CO2 + S-Adenosyl-homocysteine + soppiline B (rxn56204)
- Acetyl-CoA + alpha-L-Rha-(1->2)-alpha-D-Man-(1->2)-alpha-D-Man-(1->3)-alpha-D-Gal-di-trans,octa-cis-undecaprenyl diphosphate <=> CoA + alpha-L-2OAcRha-(1->2)-alpha-D-Man-(1->2)-alpha-D-Man-(1->3)-alpha-D-Gal-di-trans,octa-cis-undecaprenyl diphosphate (rxn56206)
- Acetyl-CoA + (2E,6E)-8-(4-hydroxy-6-methoxy-7-methyl-3-oxo-1,3-dihydro-2-benzofuran-5-yl)-2,6-dimethylocta-2,6-dienoyl-CoA <=> CoA + (4E,8E)-10-(4-hydroxy-6-methoxy-7-methyl-3-oxo-1,3-dihydro-2-benzofuran-5-yl)-3-oxo-4,8-dimethyldeca-4,8-dienoyl-CoA (rxn56267)
- ATP + 8 NADPH + 2 S-Adenosyl-L-methionine + Acetyl-CoA + L-Serine + 12 H+ + 7 Malonyl-CoA => 6 H2O + 8 NADP + 8 CoA + 7 CO2 + PPi + AMP + 2 S-Adenosyl-homocysteine + (5S)-3-[(2E,6R,8E,10E,12E)-2,6-dimethyltetradeca-2,8,10,12-tetraenoyl]-5-(hydroxymethyl)pyrrolidine-2,4-dione (rxn56289)
- Acetyl-CoA + 6-diazo-5-oxo-L-norleucine <=> CoA + H+ + N(alpha)-acetyl-6-diazo-5-oxo-L-norleucine (rxn56698)
- Acetyl-CoA + N-terminal L-methionyl-[tubulin] <=> CoA + H+ + N-terminal N(alpha)-acetyl-L-methionyl-[tubulin] (rxn56747)
- 2 S-Adenosyl-L-methionine + Acetyl-CoA + 3 H+ + 3 Malonyl-CoA + Donor-H2 <=> H2O + 4 CoA + 3 CO2 + 2 S-Adenosyl-homocysteine + Sulfur-Acceptors + clavatol (rxn56849)
- Acetyl-CoA + 5'-O-{(3-aminopropoxy)[L-alpha-aspartyl)amino]phosphoryl}adenosine <=> CoA + H+ + 5'-O-{(3-acetylaminopropoxy)[L-alpha-aspartyl)amino]phosphoryl}adenosine (rxn57020)
- H2O + Acetyl-CoA + 8 H+ + 9 Malonyl-CoA <=> 10 CoA + 9 CO2 + 3,5,7,9,11,13,15,17,19-nonaoxoicosanoate (rxn57028)
- Acetyl-CoA + a mannosylerythritol lipid D <=> CoA + a mannosylerythritol lipid B (rxn57068)
- Acetyl-CoA + sucrose-3-(2-methyl)butyryl-4-isovaleroyl-3'-laurate <=> CoA + sucrose-2-acetyl-3-(2-methyl)butyryl-4-isovaleroyl-3'-laurate (rxn57098)
- Acetyl-CoA + Escherichia coli serotype O:157 O antigen <=> CoA + Salmonella enterica serotype O:30 O antigen (Landau) (rxn57122)
- Acetyl-CoA + alpha-D-Gal-(1->3)-alpha-L-Fuc-(1->4)-2/3-O-Ac-alpha-L-Fuc-(1->3)-alpha-D-Glc-PP-Und <=> CoA + 2-O-Ac-alpha-D-Gal-(1->3)-alpha-L-Fuc-(1->4)-2/3-O-Ac-alpha-L-Fuc-(1->3)-alpha-D-Glc-PP-Und (rxn57136)
- 3 Acetyl-CoA + Escherichia coli serotype O:71/Salmonella enterica serotype O:28ac pre-O antigen <=> 3 CoA + Escherichia coli serotype O:71 O antigen (rxn57179)
- 2 Acetyl-CoA + alpha-Neu5Ac-(2->6)-beta-D-Gal-(1->6)-beta-D-Glcl-(1->3)-beta-D-Gal-(1->3)-alpha-D-GalNAc-PP-Und <=> 2 CoA + alpha-Neu5,7,9Ac3-(2->6)-beta-D-Gal-(1->6)-beta-D-Glcl-(1->3)-beta-D-Gal-(1->3)-alpha-D-GalNAc-PP-Und (rxn57228)
- Acetyl-CoA + deacetyl-hectochlorin <=> CoA + hectochlorin (rxn57248)
- Acetyl-CoA + alpha-L-Fuc-(1->3)-alpha-D-Glc-PP-Und <=> CoA + 2/3-O-Ac-alpha-L-Fuc-(1->3)-alpha-D-Glc-PP-Und (rxn57294)
- Acetyl-CoA + N-glycylclavaminate <=> CoA + H+ + N-acetylglycylclavaminate (rxn57352)
- Acetyl-CoA + 3 H+ + 3 Malonyl-CoA + Polyketide-ACP-Proteins <=> H2O + 4 CoA + 3 CO2 + orsellinoyl-[pks] (rxn57559)
- H2O + Acetyl-CoA + (5S)-5-hydroxy-6,6-dimethyl-3-oxoheptanoyl-[AprC acyl-carrier protein] <=> CoA + H+ + (5S)-3-acetyl-3,5-dihydroxy-6,6-dimethyl-3-acetyl-heptanoyl[AprC acyl-carrier protein] (rxn57694)
- Acetyl-CoA + alpha-L-Fuc-(1->3)-beta-D-Ribf-(1->4)-[alpha-L-Fuc-(1->2)]-beta-D-Gal-(1->3)-alpha-D-GlcNAc-PP-Und <=> CoA + 3-O-acetyl-alpha-L-Fuc-(1->3)-beta-D-Ribf-(1->4)-[alpha-L-Fuc-(1->2)]-beta-D-Gal-(1->3)-alpha-D-GlcNAc-PP-Und (rxn57743)
- Acetyl-CoA + a holo-[acyl carrier protein] domain within a fatty acid synthase <=> CoA + an acetyl-[acp domain within a fatty acid synthase] (rxn57788)
- Acetyl-CoA + 2-deoxy-3-dehydro-D-ribonate <=> Acetoacetate + D-glyceroyl-CoA (rxn57800)
- NADPH + S-Adenosyl-L-methionine + Acetyl-CoA + 2 H+ + 2 a malonyl-[PedD acyl-carrier protein] + a holo [PedI polyketide synthase] <=> NADP + CoA + 2 CO2 + S-Adenosyl-homocysteine + 2 a holo [PedD acyl-carrier protein] + (4S,5R)-5-hydroxy-4-methyl-3-oxohexanoyl-[PedI polyketide synthase] (rxn57822)
- Acetyl-CoA + a holo ACPL domain within [CurA pks] <=> CoA (rxn58037)
- Acetyl-CoA + N-terminal L-Asp-L-Asp-L-Asp residue <=> CoA + H+ + N-terminal N-acetyl-L-Asp-L-Asp-L-Asp residue (rxn58061)
- Acetyl-CoA + sucrose-3-(2-methyl)butyryl-4-isovaleroyl-3'-isovalerate <=> CoA + sucrose-2-acetyl-3-(2-methyl)butyryl-4-isovaleroyl-3'-isovalerate (rxn58113)
- H2O + Acetyl-CoA + MTAC + 2 Oxidized-ferredoxins <=> CoA + CO2 + H+ + Methylated-corrinoid-Fe-S-Proteins + 2 Reduced-ferredoxins (rxn58303)
- 2 Acetyl-CoA + 5 H+ + 6 Malonyl-CoA => H2O + 8 CoA + 6 CO2 + Lecanoric acid (rxn58372)
- H2O + Acetyl-CoA + DMSP <=> Acetate + H+ + Methyl sulfide + 3-Hydroxypropanoyl-CoA (rxn58429)
- Acetyl-CoA + ACYL-COA <=> CoA + 3-Oxoacyl-CoA (rxn58454)
- H2O + Acetyl-CoA + H4MPT + 2 Oxidized-ferredoxins <=> CoA + CO2 + 2 H+ + 2 Reduced-ferredoxins (rxn58484)
- Acetyl-CoA + gamma-butyrobetaine <=> Acetate + gamma-butyrobetainyl-CoA (rxn58655)
- Acetyl-CoA + 5 H+ + 6 Malonyl-CoA + Octanoyl-CoA => H2O + 8 CoA + 6 CO2 + 4-O-demethylsphaerophorin (rxn58742)
- Acetyl-CoA + a mannosylerythritol lipid D <=> CoA + a mannosylerythritol lipid C (rxn58837)
- 2 S-Adenosyl-L-methionine + 2 Acetyl-CoA + 3 H+ + 6 Malonyl-CoA => H2O + 8 CoA + 6 CO2 + 2 S-Adenosyl-homocysteine + 4-O-demethylbarbatate (rxn58875)
- Acetyl-CoA + Indoxyl => CoA (rxn58876)
- Acetyl-CoA + Undecaprenyl diphospho N-acetyl-glucosamine <=> CoA + 6-O-acetyl-alpha-D-GlcNAc-PP-Und (rxn59008)
- Acetyl-CoA + sucrose-3-isobutanoyl-4-isovaleroyl-3'-isovalerate <=> CoA + sucrose-2-acetyl-3-isobutanoyl-4-isovaleroyl-3'-isovalerate (rxn59401)
- Acetyl-CoA + glycolyl-CoA <=> CoA + 4-hydroxy-3-oxobutanoyl-CoA (rxn59502)
- Acetyl-CoA + O-Acetyl-L-serine <=> CoA + H+ + N,O-bisacetyl-L-serine (rxn59553)
- Acetyl-CoA + purpurea glycoside A <=> CoA + lanatoside A (rxn59573)
- Acetyl-CoA + N-terminal L-Glu-L-Glu-L-Glu residue <=> CoA + H+ + N-terminal N-acetyl-L-Glu-L-Glu-L-Glu residue (rxn59580)
- Acetyl-CoA + sucrose-3-lauroyl-4-isovaleroyl-3'-isovalerate <=> CoA + sucrose-2-acetyl-3-lauroyl-4-isovaleroyl-3'-isovalerate (rxn59597)
- Acetyl-CoA + beta-D-Glc-(1->4)-beta-D-Glc-(1->3)-alpha-D-Gal-diphosphoundecaprenol <=> CoA + 6-O-acetyl-beta-D-Glc-(1->4)-beta-D-Glc-(1->3)-alpha-D-Gal-PP-Und (rxn59629)
- H2O + Acetyl-CoA + Wieland-Gumlich aldehyde <=> CoA + H+ + prestrychnine (rxn59716)
- Acetyl-CoA + beta-D-Galf-(1->3)-alpha-D-Gal-PP-Und <=> CoA + 2-O-acetyl-beta-D-Galf-(1->3)-alpha-D-Gal-PP-Und (rxn59763)
- Acetyl-CoA + PROT-CYS <=> CoA + a [protein] S-acetyl-L-cysteine (rxn59810)
- Acetyl-CoA + a mannosylerythritol lipid B <=> CoA + a mannosylerythritol lipid A (rxn59868)
- Acetyl-CoA + Digitoxin <=> CoA + alpha-acetyldigitoxin (rxn59878)
- Acetyl-CoA + sucrose-3-lauroyl-4-isovalerate <=> CoA + sucrose 3-lauroyl-4-isovaleroyl-3'-acetate (rxn59894)
- Acetyl-CoA + gitoxigenin <=> CoA + oleandrigenin (rxn60181)
- Acetyl-CoA + alpha-D-Galf-(1->4)-alpha-D-Gal-(1->3)-beta-D-ManNAc-(1->6)-beta-D-Galf-(1->3)-alpha-D-GlcNAc-PP-Und <=> CoA + alpha-D-Galf-(1->4)-alpha-D-Gal-(1->3)-beta-D-ManNAc-(1->6)-2-O-acetyl-beta-D-Galf-(1->3)-alpha-D-GlcNAc-PP-Und (rxn60185)
- Acetyl-CoA + sucrose-3-decanoyl-4-isoveleroyl-3'-isovalerate <=> CoA + sucrose-2-acetyl-3-decanoyl-4-isovaleroyl-3'-isovalerate (rxn60207)
- 2 Acetyl-CoA + alpha-L-Fuc-(1->2)-beta-D-Gal-(1->3)-alpha-D-GalNAc-(1->3)-alpha-D-GalNAc-diphospho-ditrans,octacis-undecaprenol <=> 2 CoA + 3,4-diacetyl-alpha-L-Fuc-(1->2)-beta-D-Gal-(1->3)-alpha-D-GalNAc-(1->3)-alpha-D-GalNAc-PP-Und (rxn60303)
- Acetyl-CoA + deacetyl-lanatoside C <=> CoA + lanatoside C (rxn60340)
- Acetyl-CoA + 3-Oxoadipate <=> Succinyl-CoA + Acetoacetate (rxn60386)
- S-Adenosyl-L-methionine + Acetyl-CoA + 2 H+ + 3 Malonyl-CoA + Polyketide-ACP-Proteins <=> H2O + 4 CoA + 3 CO2 + S-Adenosyl-homocysteine + 3-methylorsellinoyl-[pks] (rxn60444)
- 5 NADPH + Acetyl-CoA + 9 H+ + 4 Malonyl-CoA => 4 H2O + 5 NADP + 5 CoA + 3 CO2 + 7-methylmellein (rxn60462)
- 2 Acetyl-CoA + alpha-D-Gal-(1->4)-alpha-Neu5Ac-(2->3)-beta-D-galactosyl-(1->3)-N-acetyl-alpha-D-galactosaminyl-PP-Und <=> 2 CoA + alpha-D-Gal-(1->4)-alpha-Neu5,7,9Ac3-(2->3)-beta-D-galactosyl-(1->3)-N-acetyl-alpha-D-galactosaminyl-PP-Und (rxn60492)
- Acetyl-CoA + a [protein] S-acetyl-L-cysteine <=> PROT-CYS (rxn60574)
- Acetyl-CoA + a mannosylerythritol lipid C <=> CoA + a mannosylerythritol lipid A (rxn60635)
- ATP + 6 NADPH + S-Adenosyl-L-methionine + Acetyl-CoA + L-Phenylalanine + 8 H+ + 5 Malonyl-CoA => 4 H2O + 6 NADP + 6 CoA + 5 CO2 + PPi + AMP + S-Adenosyl-homocysteine + 5-benzyl-4-hydroxy-3-[(2R,6E,8E)-2-methyldeca-6,8-dienoyl]-1,5-dihydropyrrol-2-one (rxn60639)
- Acetyl-CoA + alpha-D-Gal-(1->6)-alpha-D-Gal-(1->4)-[beta-D-Glc-(1->3)]-alpha-D-GalNAc-(1->3)-alpha-D-GalNAc-diphospho-ditrans,octacis-undecaprenol <=> CoA + alpha-D-Gal-(1->6)-alpha-D-Gal-(1->4)-[beta-D-Glc-(1->3)]-alpha-D-GalNAc-(1->3)-6-O-acetyl-alpha-D-GalNAc-diphospho-ditrans,octacis-undecaprenol (rxn60684)
- Acetyl-CoA + (3-amino-4-hydroxyphenyl)(methyl)arsinate <=> CoA + (3-acetamido-4-hydroxyphenyl)(methyl)arsinate (rxn60706)
- Acetyl-CoA + S-(long-chain fatty acyl)-L-cysteine residue <=> 3-Oxoacyl-CoA + PROT-CYS (rxn60726)